ARG2 (Homo sapiens): relations recorded in Comparative Toxicogenomics Database
Pathway Commons computed the links between genes from records about chemicals. Many just mean that two genes share a chemical or a treatment in the cited papers.

ARG2 changes the state of ALB [PMID 11934277, 17680661]; B2M [PMID 17254602, 17680661]; CCND1 [PMID 10403840, 17680661]; CDK4 [PMID 10403840, 17680661]; PTK2 [PMID 26989813].
ARG2 controls production of urea [PMID 8898077, 9144563, 9686347, 11370664, 12859189, 16128822 and 1 more].
ARG2 has its expression controlled by AR [PMID 20711410]; CXCL8 [PMID 20711410]; FGF2 [PMID 37664457]; NOG [PMID 27188386]; TGFB1 [PMID 30165855].
ARG2 is affected by 1-chloro-2,4-dinitrobenzene [PMID 16314067]; 1-fluoro-2,4-dinitrobenzene [PMID 23999411]; 17beta-estradiol [PMID 19484750, 20106945, 20660070, 30165855]; 17beta-hydroxy-17-methylestra-4,9,11-trien-3-one [PMID 20711410]; 2,2',4,4'-Tetrabromodiphenyl ether [PMID 19095052]; 2,3,7,8-tetrachlorodibenzodioxine [PMID 17961207, 19465110, 20106945, 21632981]; 4-(ethoxymethylene)-2-phenyloxazol-5-one [PMID 23999411]; LY294002 [PMID 24951775]; Lactic Acid [PMID 30851411]; N(alpha)-methyl-L-tryptophan [PMID 31054353]; N-Nitrosopyrrolidine [PMID 32234424]; N-methyl-4-phenylpyridinium [PMID 24810058, 28801915]; Resveratrol [PMID 24951775]; Selenium [PMID 19244175]; aflatoxin B1 [PMID 19770486, 20106945, 21632981, 21641981]; alpha phellandrene [PMID 25075043]; amphotericin B [PMID 28534445]; aristolochic acid A [PMID 33212167]; atrazine [PMID 22378314, 25929836]; benzo[a]pyrene [PMID 21632981, 22316170]; bicalutamide [PMID 20711410]; bisphenol A [PMID 20170705, 21786754, 25181051, 27685785, 30903817]; butanal [PMID 26079696]; cannabidiol [PMID 33244087]; cisplatin [PMID 22023808, 25270620, 27392435, 30871063].
ARG2 is affected by copper(II) sulfate [PMID 19549813]; cyclosporin A [PMID 19159671, 20106945, 25562108, 27989131]; cytarabine [PMID 21198554]; dicrotophos [PMID 28302478]; dioxygen [PMID 20042640, 23424623, 24951775]; dorsomorphin [PMID 27188386]; doxorubicin [PMID 28940058, 29803840]; etoposide [PMID 29397400]; folic acid [PMID 24657277]; formaldehyde [PMID 27664576]; hydrogen peroxide [PMID 23410634]; hydroquinone [PMID 31256213]; isoflavones [PMID 17374662]; isotretinoin [PMID 20436886]; menadione [PMID 23410634]; methotrexate [PMID 24657277]; nickel sulfate [PMID 16314067]; organophosphorus compound [PMID 23557688]; paracetamol [PMID 17562736, 21420995, 22230336, 25704631, 29067470]; perfluorononanoic acid [PMID 32588087]; perfluorooctanoic acid [PMID 23978341, 26879310]; pesticide [PMID 23557688]; phenobarbital [PMID 19159669]; progesterone [PMID 20660070]; propanal [PMID 26079696].
ARG2 is affected by quercetin [PMID 21632981]; quinolin-8-ol [PMID 21632981]; silicon dioxide [PMID 25895662]; sodium arsenite [PMID 28589171, 29361514, 34032870]; succimer [PMID 26378955]; sulforaphane [PMID 31838189]; sunitinib [PMID 31533062]; tert-butyl hydroperoxide [PMID 23410634]; thapsigargin [PMID 22378314]; torcetrapib [PMID 23228038]; trichostatin A [PMID 24935251, 26272509, 27188386, 28542535]; tunicamycin [PMID 22378314]; valproic acid [PMID 17963808, 23179753, 25979313, 29154799, 29501571]; zinc dichloride [PMID 18947441].